Erlotinib Hydrochloride
Rattus norvegicus, Comparative Toxicogenomics Database, MeSH D000069347

Erlotinib Hydrochloride results in increased expression of mRNA:
- Il17f, Il25, Il6, Socs3 (PMID 24768708)

Erlotinib Hydrochloride results in increased expression of protein:
- Atf4, Ddit3 (PMID 24768708)

Erlotinib Hydrochloride results in decreased expression of mRNA:
- Cdh1, Itgb1 (PMID 24768708)

Erlotinib Hydrochloride results in increased expression of protein modified form:
- Eif2s1, Xbp1 (PMID 24768708)

Erlotinib Hydrochloride results in decreased expression of protein:
- Cdh1 (PMID 24768708)

Erlotinib Hydrochloride results in increased secretion of protein:
- Il6 (PMID 24768708)

Interactions in context:
- DDIT3 mutant form inhibits the reaction [Erlotinib Hydrochloride results in decreased expression of CDH1 protein] (PMID 24768708)
- DDIT3 mutant form inhibits the reaction [Erlotinib Hydrochloride results in increased expression of IL6 mRNA] (PMID 24768708)
- DDIT3 mutant form inhibits the reaction [Erlotinib Hydrochloride results in increased secretion of IL6 protein] (PMID 24768708)
- Erlotinib Hydrochloride inhibits the reaction [EGF protein results in increased phosphorylation of MAPK1 protein] (PMID 27427493)
- Erlotinib Hydrochloride inhibits the reaction [EGF protein results in increased phosphorylation of MAPK3 protein] (PMID 27427493)

Effects on cell and tissue processes:
- Erlotinib Hydrochloride inhibits the reaction [EGF protein results in increased activation of protein kinase B activity], in Pancreas, Stem Cells, Cell Line (PMID 27427493)
- DDIT3 mutant form inhibits the reaction [Erlotinib Hydrochloride results in increased apoptotic process], in Intestine, Small, Epithelial Cells, Cell Line (PMID 24768708)
- Erlotinib Hydrochloride results in increased apoptotic process, in Intestine, Small, Epithelial Cells, Cell Line (PMID 24768708)
- Erlotinib Hydrochloride results in decreased ATP biosynthetic process, in Hepatocytes, Cells, Cultured (PMID 29655783)
- Erlotinib Hydrochloride results in decreased cell population proliferation, in Intestine, Small, Epithelial Cells, Cell Line (PMID 24768708)
